Olfr138 (MGI:MGI:2177521)
Organism: Mus musculus
Type: Gene Ontology causal activity model

Annotated activities:
- Or2n1e acts causally upstream of or within G protein-coupled receptor signaling pathway [sequence alignment: PMID 14611657]
- Or2n1e acts causally upstream of or within sensory perception of smell [sequence alignment: PMID 14611657]
- Or2n1e has olfactory receptor activity [sequence alignment: PMID 14611657]
Other statements:
- Or2n1e (located in membrane) [sequence alignment: PMID 14611657]